arsenic trichloride (part 2 of 2)
Homo sapiens, Comparative Toxicogenomics Database, MeSH C050510

- [arsenic trichloride results in increased abundance of Arsenic] which results in decreased expression of PSMC4 mRNA (PMID 35809665)
- [arsenic trichloride results in increased abundance of Arsenic] which results in decreased expression of PSMC5 mRNA (PMID 35809665)
- [arsenic trichloride results in increased abundance of Arsenic] which results in decreased expression of PSMD1 mRNA (PMID 35809665)
- [arsenic trichloride results in increased abundance of Arsenic] which results in decreased expression of PSMD11 mRNA (PMID 35809665)
- [arsenic trichloride results in increased abundance of Arsenic] which results in decreased expression of PSMD13 mRNA (PMID 35809665)
- [arsenic trichloride results in increased abundance of Arsenic] which results in decreased expression of PSMD14 mRNA (PMID 35809665)
- [arsenic trichloride results in increased abundance of Arsenic] which results in decreased expression of PSMD2 mRNA (PMID 35809665)
- [arsenic trichloride results in increased abundance of Arsenic] which results in decreased expression of PSMD4 mRNA (PMID 35809665)
- [arsenic trichloride results in increased abundance of Arsenic] which results in decreased expression of PSMD8 mRNA (PMID 35809665)
- pyrazolanthrone inhibits the reaction [arsenic trichloride results in increased expression of RIOX2 mRNA] (PMID 24434654)
- pyrazolanthrone inhibits the reaction [arsenic trichloride results in increased phosphorylation of RIOX2 protein] (PMID 24434654)
- STAT3 mutant form inhibits the reaction [arsenic trichloride results in increased expression of RIOX2 protein] (PMID 24434654)
- stattic inhibits the reaction [arsenic trichloride results in increased expression of RIOX2 mRNA] (PMID 24434654)
- stattic inhibits the reaction [arsenic trichloride results in increased phosphorylation of RIOX2 protein] (PMID 24434654)
- Wortmannin inhibits the reaction [arsenic trichloride results in increased expression of RIOX2 mRNA] (PMID 24434654)
- [arsenic trichloride results in increased abundance of Arsenic] which results in decreased expression of RNR1 mRNA (PMID 35809665)
- [Copper co-treated with [arsenic trichloride results in increased abundance of Arsenic]] results in decreased expression of RNR1 mRNA (PMID 35809665)
- [Copper co-treated with [arsenic trichloride results in increased abundance of Arsenic]] results in decreased expression of RNR2 mRNA (PMID 35809665)
- [arsenic trichloride results in increased abundance of Arsenic] which results in decreased expression of RPS12 mRNA (PMID 35809665)
- [Copper co-treated with [arsenic trichloride results in increased abundance of Arsenic]] results in decreased expression of RPS12 mRNA (PMID 35809665)
- [Copper co-treated with [arsenic trichloride results in increased abundance of Arsenic]] results in decreased expression of RPS13 mRNA (PMID 35809665)
- [arsenic trichloride results in increased abundance of Arsenic] which results in decreased expression of RPS15 mRNA (PMID 35809665)
- [arsenic trichloride results in increased abundance of Arsenic] which results in decreased expression of RPS18 mRNA (PMID 35809665)
- [Copper co-treated with [arsenic trichloride results in increased abundance of Arsenic]] results in decreased expression of RPS19 mRNA (PMID 35809665)
- [arsenic trichloride results in increased abundance of Arsenic] which results in decreased expression of RPS2 mRNA (PMID 35809665)
- [arsenic trichloride results in increased abundance of Arsenic] which results in decreased expression of RPS20 mRNA (PMID 35809665)
- [arsenic trichloride results in increased abundance of Arsenic] which results in decreased expression of RPS24 mRNA (PMID 35809665)
- [Copper co-treated with [arsenic trichloride results in increased abundance of Arsenic]] results in decreased expression of RPS24 mRNA (PMID 35809665)
- [Copper co-treated with [arsenic trichloride results in increased abundance of Arsenic]] results in decreased expression of RPS25 mRNA (PMID 35809665)
- [arsenic trichloride results in increased abundance of Arsenic] which results in decreased expression of RPS27 mRNA (PMID 35809665)
- [Copper co-treated with [arsenic trichloride results in increased abundance of Arsenic]] results in decreased expression of RPS27 mRNA (PMID 35809665)
- [Copper co-treated with [arsenic trichloride results in increased abundance of Arsenic]] results in decreased expression of RPS27A mRNA (PMID 35809665)
- [arsenic trichloride results in increased abundance of Arsenic] which results in decreased expression of RPS4X mRNA (PMID 35809665)
- [arsenic trichloride results in increased abundance of Arsenic] which results in decreased expression of RPS5 mRNA (PMID 35809665)
- [arsenic trichloride results in increased abundance of Arsenic] which results in decreased expression of RPS7 mRNA (PMID 35809665)
- [arsenic trichloride results in increased abundance of Arsenic] which results in decreased expression of RPS9 mRNA (PMID 35809665)
- [arsenic trichloride results in increased abundance of Arsenic] which results in decreased expression of SCAP mRNA (PMID 35625704)
- [arsenic trichloride co-treated with Ascorbic Acid] results in decreased expression of SLC2A1 mRNA (PMID 38160894)
- pyrazolanthrone inhibits the reaction [arsenic trichloride results in increased phosphorylation of STAT3 protein] (PMID 22696236)
- STAT3 mutant form inhibits the reaction [arsenic trichloride results in increased expression of VEGFA protein] (PMID 22696236)
- [arsenic trichloride results in increased abundance of Arsenic] which results in decreased expression of UBA52 mRNA (PMID 35809665)
- [Copper co-treated with [arsenic trichloride results in increased abundance of Arsenic]] results in increased expression of UBC mRNA (PMID 35809665)
- [arsenic trichloride results in increased abundance of Arsenic] which results in increased expression of UBE2G2 protein (PMID 35625704)
- [Copper co-treated with [arsenic trichloride results in increased abundance of Arsenic]] results in increased expression of UCHL1 mRNA (PMID 35809665)
- [arsenic trichloride results in increased abundance of Arsenic] which results in decreased expression of UQCRC1 mRNA (PMID 35809665)
- [arsenic trichloride results in increased abundance of Arsenic] which results in decreased expression of UQCRH mRNA (PMID 35809665)
- [Copper co-treated with [arsenic trichloride results in increased abundance of Arsenic]] results in decreased expression of UQCRH mRNA (PMID 35809665)

Effects on cell and tissue processes:
- arsenic trichloride results in increased apoptotic process, in T-Lymphocytes (PMID 27714827)
- arsenic trichloride results in increased cell death, in T-Lymphocytes (PMID 27714827)
- AKT1 mutant form inhibits the reaction [arsenic trichloride results in increased cell migration], in Bronchi, Epithelial Cells, Cell Line (PMID 25944616)
- arsenic trichloride results in increased cell migration, in Bronchi, Epithelial Cells, Cell Line (PMID 25944616)
- FLNA mutant form inhibits the reaction [arsenic trichloride results in increased cell migration], in Bronchi, Epithelial Cells, Cell Line (PMID 25944616)
- arsenic trichloride results in decreased cell population proliferation, in T-Lymphocytes (PMID 27714827)
- [arsenic trichloride results in increased abundance of Arsenic] promotes the reaction [Copper results in decreased cellular metabolic process], in Hepatocytes, Cells, Cultured (PMID 35809665)
- [arsenic trichloride results in increased abundance of Arsenic] promotes the reaction [Copper results in decreased cellular metabolic process], in Liver, Cell Line, Tumor (PMID 35809665)
- [arsenic trichloride results in increased abundance of Arsenic] which results in decreased cellular metabolic process, in Liver, Cell Line, Tumor (PMID 35809665)
- [arsenic trichloride results in increased abundance of Arsenic] which results in decreased cellular metabolic process, in Hepatocytes, Cells, Cultured (PMID 35809665)
- [Copper co-treated with 3-(indol-3-yl)propionic acid co-treated with [arsenic trichloride results in increased abundance of Arsenic]] results in decreased cellular metabolic process, in Liver, Cell Line, Tumor (PMID 35809665)
- [Copper co-treated with Penicillamine co-treated with [arsenic trichloride results in increased abundance of Arsenic]] results in decreased cellular metabolic process, in Liver, Cell Line, Tumor (PMID 35809665)
- 3-(indol-3-yl)propionic acid inhibits the reaction [[Copper co-treated with [arsenic trichloride results in increased abundance of Arsenic]] results in increased DNA catabolic process, endonucleolytic], in Liver, Cell Line, Tumor (PMID 35809665)
- [arsenic trichloride results in increased abundance of Arsenic] which results in increased DNA catabolic process, endonucleolytic, in Liver, Cell Line, Tumor (PMID 35809665)
- [arsenic trichloride results in increased abundance of Arsenic] which results in increased DNA catabolic process, endonucleolytic, in Hepatocytes, Cells, Cultured (PMID 35809665)
- [Copper co-treated with [arsenic trichloride results in increased abundance of Arsenic]] results in increased DNA catabolic process, endonucleolytic, in Liver, Cell Line, Tumor (PMID 35809665)
- [Copper co-treated with [arsenic trichloride results in increased abundance of Arsenic]] results in increased DNA catabolic process, endonucleolytic, in Hepatocytes, Cells, Cultured (PMID 35809665)
- [arsenic trichloride results in increased abundance of Arsenic] which results in increased DNA modification, in Liver, Cell Line, Tumor (PMID 35809665)
- [[arsenic trichloride results in increased abundance of Arsenic] which results in increased DNA modification] which results in increased abundance of 8-Hydroxy-2'-Deoxyguanosine, in Liver, Cell Line, Tumor (PMID 35809665)
- [Copper co-treated with [arsenic trichloride results in increased abundance of Arsenic]] results in increased DNA modification, in Liver, Cell Line, Tumor (PMID 35809665)
- [[Copper co-treated with [arsenic trichloride results in increased abundance of Arsenic]] results in increased DNA modification] which results in increased abundance of 8-Hydroxy-2'-Deoxyguanosine, in Liver, Cell Line, Tumor (PMID 35809665)
- 3-(indol-3-yl)propionic acid inhibits the reaction [[[Copper co-treated with [arsenic trichloride results in increased abundance of Arsenic]] affects mitotic cell cycle process] which results in decreased G0 to G1 transition], in Liver, Cell Line, Tumor (PMID 35809665)
- [[arsenic trichloride results in increased abundance of Arsenic] which affects mitotic cell cycle process] which results in decreased G0 to G1 transition, in Liver, Cell Line, Tumor (PMID 35809665)
- [[Copper co-treated with [arsenic trichloride results in increased abundance of Arsenic]] affects mitotic cell cycle process] which results in decreased G0 to G1 transition, in Liver, Cell Line, Tumor (PMID 35809665)
- 3-(indol-3-yl)propionic acid inhibits the reaction [[[Copper co-treated with [arsenic trichloride results in increased abundance of Arsenic]] affects mitotic cell cycle process] which results in increased G2/M transition of mitotic cell cycle], in Liver, Cell Line, Tumor (PMID 35809665)
- [[arsenic trichloride results in increased abundance of Arsenic] which affects mitotic cell cycle process] which results in decreased G2/M transition of mitotic cell cycle, in Liver, Cell Line, Tumor (PMID 35809665)
- [[Copper co-treated with [arsenic trichloride results in increased abundance of Arsenic]] affects mitotic cell cycle process] which results in increased G2/M transition of mitotic cell cycle, in Liver, Cell Line, Tumor (PMID 35809665)
- 3-(indol-3-yl)propionic acid inhibits the reaction [[[Copper co-treated with [arsenic trichloride results in increased abundance of Arsenic]] affects glutathione metabolic process] which results in decreased abundance of Glutathione], in Liver, Cell Line, Tumor (PMID 35809665)
- [Copper co-treated with [arsenic trichloride results in increased abundance of Arsenic]] affects glutathione metabolic process, in Liver, Cell Line, Tumor (PMID 35809665)
- [[Copper co-treated with [arsenic trichloride results in increased abundance of Arsenic]] affects glutathione metabolic process] which results in decreased abundance of Glutathione, in Liver, Cell Line, Tumor (PMID 35809665)
- [arsenic trichloride results in increased abundance of Arsenic] which results in increased glycolytic process, in Bronchi, Epithelial Cells, Cell Line, Transformed (PMID 35625704)
- [3-(indol-3-yl)propionic acid co-treated with Copper co-treated with [arsenic trichloride results in increased abundance of Arsenic]] results in increased lipid oxidation, in Liver, Cell Line, Tumor (PMID 35809665)
- [[3-(indol-3-yl)propionic acid co-treated with Copper co-treated with [arsenic trichloride results in increased abundance of Arsenic]] results in increased lipid oxidation] which results in increased abundance of Thiobarbituric Acid Reactive Substances, in Liver, Cell Line, Tumor (PMID 35809665)
- [arsenic trichloride results in increased abundance of Arsenic] which results in increased lipid oxidation, in Liver, Cell Line, Tumor (PMID 35809665)
- [[arsenic trichloride results in increased abundance of Arsenic] which results in increased lipid oxidation] which results in increased abundance of Thiobarbituric Acid Reactive Substances, in Liver, Cell Line, Tumor (PMID 35809665)
- [Copper co-treated with [arsenic trichloride results in increased abundance of Arsenic]] results in increased lipid oxidation, in Liver, Cell Line, Tumor (PMID 35809665)
- [[Copper co-treated with [arsenic trichloride results in increased abundance of Arsenic]] results in increased lipid oxidation] which results in increased abundance of Thiobarbituric Acid Reactive Substances, in Liver, Cell Line, Tumor (PMID 35809665)
- 3-(indol-3-yl)propionic acid inhibits the reaction [[Copper co-treated with [arsenic trichloride results in increased abundance of Arsenic]] results in increased lysosomal lumen acidification], in Liver, Cell Line, Tumor, Lysosomes (PMID 35809665)
- [arsenic trichloride results in increased abundance of Arsenic] which results in increased lysosomal lumen acidification, in Liver, Cell Line, Tumor, Lysosomes (PMID 35809665)
- [arsenic trichloride results in increased abundance of Arsenic] which results in increased lysosomal lumen acidification, in Hepatocytes, Cells, Cultured, Lysosomes (PMID 35809665)
- [Copper co-treated with [arsenic trichloride results in increased abundance of Arsenic]] results in decreased lysosomal lumen acidification, in Liver, Cell Line, Tumor, Lysosomes (PMID 35809665)
- [Copper co-treated with [arsenic trichloride results in increased abundance of Arsenic]] results in increased lysosomal lumen acidification, in Hepatocytes, Cells, Cultured, Lysosomes (PMID 35809665)
- [arsenic trichloride results in increased abundance of Arsenic] which affects mitotic cell cycle process, in Liver, Cell Line, Tumor (PMID 35809665)
- [[arsenic trichloride results in increased abundance of Arsenic] which affects mitotic cell cycle process] which results in increased mitotic S phase, in Liver, Cell Line, Tumor (PMID 35809665)
- [Copper co-treated with [arsenic trichloride results in increased abundance of Arsenic]] affects mitotic cell cycle process, in Liver, Cell Line, Tumor (PMID 35809665)
- arsenic trichloride results in increased negative regulation of cellular respiration, in Bronchi, Epithelial Cells, Cell Line, Transformed (PMID 33320250)
- arsenic trichloride results in increased negative regulation of cellular respiration, in Lung, Fibroblasts, Cells, Cultured (PMID 33320250)
- [arsenic trichloride results in increased abundance of Arsenic] which results in increased oxidative phosphorylation, in Bronchi, Epithelial Cells, Cell Line, Transformed, Mitochondria (PMID 35625704)
- 3-(indol-3-yl)propionic acid inhibits the reaction [[Copper co-treated with [arsenic trichloride results in increased abundance of Arsenic]] affects regulation of mitochondrial membrane potential], in Liver, Cell Line, Tumor (PMID 35809665)
- [arsenic trichloride results in increased abundance of Arsenic] which affects regulation of mitochondrial membrane potential, in Liver, Cell Line, Tumor, Mitochondria (PMID 35809665)
- [Copper co-treated with [arsenic trichloride results in increased abundance of Arsenic]] affects regulation of mitochondrial membrane potential, in Liver, Cell Line, Tumor (PMID 35809665)
- 3-(indol-3-yl)propionic acid inhibits the reaction [[Copper co-treated with [arsenic trichloride results in increased abundance of Arsenic]] results in increased superoxide dismutase activity], in Liver, Cell Line, Tumor (PMID 35809665)
- [arsenic trichloride results in increased abundance of Arsenic] which results in increased superoxide dismutase activity, in Liver, Cell Line, Tumor (PMID 35809665)
- [Copper co-treated with [arsenic trichloride results in increased abundance of Arsenic]] results in increased superoxide dismutase activity, in Liver, Cell Line, Tumor (PMID 35809665)
